Biosynthetic pathway of tryptophan from glucose
Optimizing L-Tryptophan Production in Escherichia coli through Redox Balancing and Metabolomics Analysis. Tongxin Wan, et al. J Microbiol Biotechnol. 2025;35(NA). PMC12790993, F1

Abbreviations: pgi, glucose-6-phosphate isomerase; zwf, glucose-6-phosphate dehydrogenase; pfkA, phosphofructokinase-1; fbp, fructose-bisphosphatase; gapA, glyceraldehyde-3-phosphate dehydrogenase; eno, enolase; pykF, pyruvate kinase; gnd, gluconate dehydrogenase; rpe, ribulose-phosphate 3-epimerase; rpiA, ribose-5-phosphate isomerase; prs, phosphoribosyl synthetase; tktA, transketolase; tktB, transketolase; talB, transaldolase; aroG, 3-dehydroquinate synthase; trpE/D, anthranilate synthase; glnA, glutamine synthetase; trpC, indole-3-glycerol phosphate synthase; trpA, tryptophan synthase alpha subunit; trpB, tryptophan synthase beta subunit; serA, phosphoglycerate dehydrogenase; serC, hydroxymethyltransferase; serB, phosphoserine phosphatase; G6P, lucose-6-phosphate; 6PGNL, 6-phosphogluconolactone; 6PG, 6-phosphogluconate; RU5P, ribulose-5-phosphate; F6P, fructose-6-phosphate; FBP, fructose-1,6-bisphosphate; G3P, glyceraldehyde-3-phosphate; 3PG, 3-phosphoglycerate; 2PG, 2-phosphoglycerate; PEP, phosphoenolpyruvate; PYR, pyruvate; OAA, oxaloacetate; SuC, succinate; α-KG, α-ketoglutarate; AccoA, acetyl-coA; Cit, Citrate; Mal, Malate; Fum, Fumarate; X5P, xylulose-5-phosphate; R5P, ribose-5-phosphate; PRPP, 5-phospho-α-D-ribose 1-diphosphate; S7P, sedoheptulose-7-phosphate; E4P, erythrose-4-phosphate; DAHP, 3-deoxy-Darabino-heptulosonate 7-phosphate; SHIK , shikimate; CHA, chorismate; ANT, anthranilate; PRANT, N-(5-phosphoribosyl)-anthranilate; CDP, (1S,2R)-1-C-(indol-3-yl)glycerol 3-phosphate; IGP, 1-(2-carboxyphenylamino)-1-deoxy-D-ribulose 5-phosphate; P-HDPYR, 3-phosphooxypyruvate; P-ser, phosphoserine; L-ser, L-serine; L-trp, L-tryptophan; Gln, glutamine; Glu, glutamate
